A phospho-tyrosine-based signaling module using SPOP, CSK, and LYN controls TLR-induced IRF activity.
Source: Biofactoid, through Pathway Commons. Organism: Homo sapiens.
Genes (4): CSK, MYD88, SPOP, TRIM63
Pathway Commons derived these pairs by rule from the database's reactions. Any PMIDs belong to those reactions, and may not test the pair.

Binary relations derived from the pathway's reactions:
- CSK changes the state of TRIM63.
- CSK interacts with SPOP, TRIM63.
- MYD88 interacts with SPOP [PMID 16189514, 21988832, 26186194, 28514442, 31776466, 33862460 and 2 more].